# Superoxide dismutase [Mn], mitochondrial (gene SOD2, UniProt P04179, HMDBP01956, locus 6q25.3)

Organism: Homo sapiens
EC: 1.15.1.1
Location: Mitochondrion matrix
General function: Involved in superoxide dismutase activity
Specific function: Destroys superoxide anion radicals which are normally produced within the cells and which are toxic to biological systems.
Domains: Sod_Fe_C (PF02777), Sod_Fe_N (PF00081)

## Associated metabolites
Fe2+; Manganese; Superoxide; Copper; Zinc; Oxygen; Hydrogen peroxide; Hydrogen Ion

## Pathways
Degradation of Superoxides (SMP00468); Huntington disease (map05016); Peroxisome (map04146)

## Gene Ontology
Biological process: response to lipopolysaccharide; negative regulation of fibroblast proliferation; removal of superoxide radicals; release of cytochrome c from mitochondria; response to manganese ion; response to axon injury; response to selenium ion; heart development; negative regulation of cell proliferation; positive regulation of nitric oxide biosynthetic process; hemopoiesis; respiratory electron transport chain; cellular response to ethanol; locomotory behavior; response to hypoxia; response to hydrogen peroxide; post-embryonic development; protein homotetramerization; response to drug; liver development; response to zinc ion; response to cadmium ion; superoxide anion generation; vasodilation by acetylcholine involved in regulation of systemic arterial blood pressure; response to silicon dioxide; regulation of catalytic activity; erythrophore differentiation; age-dependent response to reactive oxygen species; neuron development; detection of oxygen; negative regulation of fat cell differentiation; oxygen homeostasis; regulation of mitochondrial membrane potential; negative regulation of neuron apoptotic process; response to activity; hydrogen peroxide biosynthetic process; response to L-ascorbic acid; response to gamma radiation; response to electrical stimulus; regulation of transcription from RNA polymerase II promoter; glutathione metabolic process; response to hyperoxia; iron ion homeostasis
Cellular component: mitochondrial nucleoid; mitochondrial matrix; mitochondrial inner membrane
Function: antioxidant activity; binding; metal ion binding; cation binding; superoxide dismutase activity; ion binding
Molecular function: manganese ion binding; DNA binding; oxygen binding; superoxide dismutase activity
Process: metabolic process; oxygen and reactive oxygen species metabolic process; superoxide metabolic process; cellular metabolic process; oxidation reduction

## References
PMID 14574404, PMID 14702039, PMID 15489334, PMID 19608861, PMID 7895732, PMID 9150946, PMID 7498159, PMID 16399855, PMID 2462451, PMID 3684581, PMID 3399391, PMID 2831093, PMID 1699607, PMID 1988135, PMID 7702755, PMID 6386798, PMID 10334867, PMID 1394426, PMID 8605177, PMID 9537988, PMID 9537987, PMID 10852710, PMID 11580280, PMID 19265433, PMID 12624725